EC 3.1.1.43: alpha-amino-acid esterase (BRENDA) (part 2 of 3)
Reaction: an alpha-amino acid ester + H2O = an alpha-amino acid + an alcohol

Protein in Xanthomonas citri: IFO 3835 [Kato 1980a, Kato 1980b, Kato 1980c]; studied in [Barends 2003b]; gene aehX [Kurochkina 2013]
Natural substrates and products in Xanthomonas citri: an alpha-aminoacid ester + H2O <=> an alpha-amino acid + an alcohol [Barends 2003b]
Substrates and products in Xanthomonas citri: D-alpha-phenylglycine methyl ester + H2O -> D-alpha-phenylglycine + methanol [Kato 1980a, Kato 1980b]; alpha-aminoisobutyric acid methyl ester + 7-amino-3-deacetoxycephalosporanic acid -> methanol + ? [Kato 1980b]; alpha-aminoisobutyric acid methyl ester + H2O -> alpha-aminoisobutyric acid + methanol [Kato 1980b]; ampicillin + H2O -> (R)-2-phenylglycine + 6-aminopenicillanic acid [Kato 1980b]; cephalexin + H2O <=> 7-amino-3-deacetoxycephalosporanic acid + phenylglycine [Kato 1980b]; cephalexin + H2O -> D-phenylglycine + 7-aminodesacetoxycephalosporanic acid [Kato 1980b, Kurochkina 2013]; cephaloglycin + H2O -> ? [Kato 1980b]; D-alanine methyl ester + 7-amino-3-deacetoxycephalosporanic acid -> methanol + ? [Kato 1980b]; D-alanine methyl ester + H2O -> D-alanine + methanol [Kato 1980b]; D-alpha-phenylglycine ethyl ester + 7-amino-3-deacetoxycephalosporanic acid -> ethanol + cephalexin [Kato 1980b]; D-alpha-phenylglycine ethyl ester + H2O -> D-alpha-phenylglycine + ethanol [Kato 1980b]; D-alpha-phenylglycine isopropyl ester + 7-amino-3-deacetoxycephalosporanic acid -> isopropanol + cephalexin [Kato 1980b]; D-alpha-phenylglycine isopropyl ester + H2O -> D-alpha-phenylglycine + isopropanol [Kato 1980b]; D-alpha-phenylglycine methyl ester + 6-aminopenicillanic acid -> methanol + ? [Kato 1980b]; D-alpha-phenylglycine methyl ester + 7-amino-3-deacetoxycephalosporanic acid -> methanol + cephalexin [Kato 1980b, Kato 1980c]; D-alpha-phenylglycine methyl ester + 7-aminocephalosporanic acid -> methanol + ? [Kato 1980b]; D-alpha-phenylglycine n-butyl ester + 7-amino-3-deacetoxycephalosporanic acid -> butanol + cephalexin [Kato 1980b]; D-alpha-phenylglycine n-butyl ester + H2O -> D-alpha-phenylglycine + n-butanol [Kato 1980b]; D-alpha-phenylglycine n-propyl ester + 7-amino-3-deacetoxycephalosporanic acid -> n-propanol + cephalexin [Kato 1980b]; D-alpha-phenylglycine n-propyl ester + H2O -> D-alpha-phenylglycine + n-propanol [Kato 1980b]; D-leucine methyl ester + 7-amino-3-deacetoxycephalosporanic acid -> methanol + ? [Kato 1980b]; D-leucine methyl ester + H2O -> D-leucine + methanol [Kato 1980b]; D-methionine methyl ester + 7-amino-3-deacetoxycephalosporanic acid -> methanol + ? [Kato 1980b]; D-methionine methyl ester + H2O -> D-methionine + methanol [Kato 1980b]; D-serine methyl ester + 7-amino-3-deacetoxycephalosporanic acid -> methanol + ? [Kato 1980b]; D-serine methyl ester + H2O -> D-serine + methanol [Kato 1980b]; DL-alpha-aminobutyric acid methyl ester + 7-amino-3-deacetoxycephalosporanic acid -> methanol + ? [Kato 1980b]
Substrates and products in Xanthomonas citri: DL-alpha-aminobutyric acid methyl ester + H2O -> DL-alpha-aminobutyric acid + methanol [Kato 1980b]; DL-threonine methyl ester + 7-amino-3-deacetoxycephalosporanic acid -> methanol + ? [Kato 1980b]; DL-threonine methyl ester + H2O -> DL-threonine + methanol [Kato 1980b]; glycine methyl ester + 7-amino-3-deacetoxycephalosporanic acid -> methanol + ? [Kato 1980b]; glycine methyl ester + H2O -> glycine + methanol [Kato 1980b]; L-alpha-phenylglycine methyl ester + 7-amino-3-deacetoxycephalosporanic acid -> methanol + cephalexin [Kato 1980b]; L-arginine methyl ester + 7-amino-3-deacetoxycephalosporanic acid -> methanol + ? [Kato 1980b]; L-arginine methyl ester + H2O -> L-arginine + methanol [Kato 1980b]; L-cysteine methyl ester + 7-amino-3-deacetoxycephalosporanic acid -> methanol + ? [Kato 1980b]; L-cysteine methyl ester + H2O -> L-cysteine + methanol [Kato 1980b]; L-glutamic acid methyl ester + 7-amino-3-deacetoxycephalosporanic acid -> methanol + ? [Kato 1980b]; L-glutamic acid methyl ester + H2O -> L-glutamic acid + methanol [Kato 1980b]; L-lysine methyl ester + 7-amino-3-deacetoxycephalosporanic acid -> methanol + ? [Kato 1980b]; L-lysine methyl ester + H2O -> L-lysine + methanol [Kato 1980b]; L-methionine methyl ester + 7-amino-3-deacetoxycephalosporanic acid -> methanol + ? [Kato 1980b]; L-methionine methyl ester + H2O -> L-methionine + methanol [Kato 1980b]; L-phenylalanine methyl ester + 7-amino-3-deacetoxycephalosporanic acid -> methanol + ? [Kato 1980b]; L-phenylalanine methyl ester + H2O -> L-phenylalanine + methanol [Kato 1980b]; L-serine methyl ester + 7-amino-3-deacetoxycephalosporanic acid -> methanol + ? [Kato 1980b]; L-serine methyl ester + H2O -> L-serine + methanol [Kato 1980b]; an alpha-aminoacid ester + H2O -> an alpha-amino acid + an alcohol [Barends 2003b]; 4-hydroxy-D-phenylglycine methyl ester + H2O -> 4-hydroxy-D-phenylglycine + methanol [Kurochkina 2013]; amoxicillin + H2O -> D-4-hydroxyphenylglycine amide + 6-aminopenicillanic acid [Kurochkina 2013]; ampicillin + H2O -> (R)-2-phenylglycine + 6-aminopenicillanic acid (binding structure, modeling) [Kurochkina 2013]; cefatrizine + H2O -> ? [Kurochkina 2013]; D-phenylglycine amide + H2O -> D-phenylglycine + NH3 [Kurochkina 2013]; D-phenylglycine methyl ester + H2O -> D-phenylglycine + methanol [Kurochkina 2013]; the enzyme synthesizes artificial cephalosporins cephalexin and cefadroxil by acylating the 7-amino group of cephalosporin nuclei with different alpha-amino acid esters. No activity of the recombinant enzyme with benzylpenicillin and cefradoxil [Kurochkina 2013]
Inhibitors (-) in Xanthomonas citri: CuSO4 [Kato 1980b]; FeSO4 [Kato 1980b]; HgCl2 [Kato 1980b]; 7-amino-3-deacetoxycephalosporanic acid (hydrolysis of D-alpha-phenylglycine methyl ester) [Kato 1980c]
KM in Xanthomonas citri: 2.99 mM for cephalexin [Kato 1980b]; 5.08 mM for 7-amino-3-deacetoxycephalosporanic acid [Kato 1980b]; 8.26 mM for D-alpha-phenylglycine methyl ester [Kato 1980b]; kinetic analysis [Kato 1980c]; 0.001 mM for cefatrizine (below, hydrolysis, pH 6.4, 25°C, recombinant enzyme) [Kurochkina 2013]; 0.0012 mM for ampicillin (hydrolysis, pH 6.4, 25°C, recombinant enzyme) [Kurochkina 2013]; 0.0017 mM for cephalexin (hydrolysis, pH 6.2, 35°C, native enzyme) [Kurochkina 2013]; 0.0018 mM for cephalexin (hydrolysis, pH 6.4, 25°C, recombinant enzyme) [Kurochkina 2013]; 0.003 mM for cephalexin (hydrolysis, pH 6.4, 30°C, native enzyme) [Kurochkina 2013]; 0.0083 mM for D-phenylglycine methyl ester (hydrolysis, pH 6.4, 30°C, native enzyme) [Kurochkina 2013]; 0.0093 mM for cephalexin (hydrolysis, pH 6.5, 37°C, native enzyme) [Kurochkina 2013]; 0.011 mM for D-phenylglycine methyl ester (hydrolysis, pH 6.5, 37°C, native enzyme) [Kurochkina 2013]; 0.0145 mM for D-phenylglycine methyl ester (cephalexin synthesis, pH 6.4, 30°C, native enzyme) [Kurochkina 2013]; 0.021 mM for D-phenylglycine methyl ester (cephalexin synthesis, pH 6.2, 35°C, native enzyme) [Kurochkina 2013]; 0.09 mM for D-phenylglycine methyl ester (hydrolysis, pH 6.4, 25°C, recombinant enzyme) [Kurochkina 2013]
kcat in Xanthomonas citri: 3200 s-1 for cephalexin (cephalexin hydrolysis) [Kato 1980b]; 6600 s-1 for D-alpha-phenylglycine methyl ester (acyl transfer from D-alpha-phenylglycine methyl ester to 7-amino-3-deacetoxycephalosporanic acid) [Kato 1980b]; 11100 s-1 for D-alpha-phenylglycine methyl ester (hydrolysis of D-alpha-phenylglycine methyl ester) [Kato 1980b]; 1.6 s-1 for D-phenylglycine amide (hydrolysis, pH 6.4, 25°C, recombinant enzyme) [Kurochkina 2013]; 2.3 s-1 for cefatrizine (hydrolysis, pH 6.4, 25°C, recombinant enzyme) [Kurochkina 2013]; 58 s-1 for ampicillin (hydrolysis, pH 6.4, 25°C, recombinant enzyme) [Kurochkina 2013]; 160 s-1 for cephalexin (hydrolysis, pH 6.4, 25°C, recombinant enzyme) [Kurochkina 2013]; 1100 s-1 for D-phenylglycine methyl ester (hydrolysis, pH 6.4, 30°C, native enzyme) [Kurochkina 2013]; 1860 s-1 for D-phenylglycine methyl ester (hydrolysis, pH 6.4, 25°C, recombinant enzyme) [Kurochkina 2013]; 3200 s-1 for cephalexin (hydrolysis, pH 6.4, 30°C, native enzyme) [Kurochkina 2013]
kcat/KM in Xanthomonas citri: 1100 mM-1 s-1 for cephalexin (hydrolysis, pH 6.4, 30°C, native enzyme) [Kurochkina 2013]; 1300 mM-1 s-1 for D-phenylglycine methyl ester (hydrolysis, pH 6.4, 30°C, native enzyme) [Kurochkina 2013]
Specific activity in Xanthomonas citri: 2050 µmol/min/mg [Kato 1980a]
Function in Xanthomonas citri: evolution (two major groups of alpha-amino acid ester hydrolases contain enzymes with a similar active center structure, which determines their unique specificity to esters containing an amino group in the alpha position to the carbonyl. The first group comprises microbial alpha-amino acid ester hydrolases of the beta-lactam acylase type. Technical biocatalysts based on this group of enzymes are used for the production of semisynthetic amino-beta-lactam antibiotics. The second alpha-amino acid ester hydrolases group includes eukaryotic valacyclovirases, which activate in vivo a number of antiviral and anticancer prodrugs. The enzyme from Xanthomonas citri belongs to the first group) [Kurochkina 2013]; the catalytic triad is formed by residues Serl74, Asp307, and His340, the oxyanion hole by residues Tyr82 and Tyr175, and the carboxylate cluster by residues Asp208, Glu309, and Asp310. The carboxylate cluster is responsible for the recognition of the substrate alpha-amino group and for binding it by electrostatic interaction [Kurochkina 2013]
Post-translational modification in Xanthomonas citri: no modification (no glycoprotein) [Kato 1980a]
Variants in Xanthomonas citri: Xanthomonas citri strain K24, a beta-lactamase deficient IFO 3835 mutant strain is active at pH 6.0-7.0 in cephalexin synthesis in 5% vol 2-butanol [Kurochkina 2013]; Y206A (the mutant shows 3fold increased cephalexin synthesis activity) [Kurochkina 2013]
Subunits in Xanthomonas citri: tetramer (4 * 72000, SDS-PAGE, gel filtration in presence of guanidine-HCl) [Kato 1980a]; tetramer (4 * 70915, deduced from nucleotide sequence) [Barends 2003b]; tetramer (4 * 72000) [Barends 2003b]; homotetramer (4 * 71000-72000) [Kurochkina 2013]
Molecular weight in Xanthomonas citri: 72000 Da (4 * 72000, SDS-PAGE, gel filtration in presence of guanidine-HCl) [Kato 1980a]; 270000-280000 Da (ultracentrifugation, gel filtration) [Kato 1980a]; 70915 Da (4 * 70915, deduced from nucleotide sequence) [Barends 2003b]; 72000 Da (4 * 72000) [Barends 2003b]
pH optimum in Xanthomonas citri: 6.4 (hydrolysis and acyl group transfer) [Kato 1980b]; 6-6.4 (synthesis and hydrolysis of cephalexin and D-phenylglycine methyl ester) [Kurochkina 2013]
pH range in Xanthomonas citri: 6.4 [Kato 1980b]
Temperature optimum in Xanthomonas citri: 35 °C (hydrolysis and acyl group transfer) [Kato 1980b]; 35-45 °C [Kurochkina 2013]
Temperature range in Xanthomonas citri: 40 °C [Kato 1980b]
pI in Xanthomonas citri: 7.8 [Kurochkina 2013]
pH stability in Xanthomonas citri: 4-9 (stable, 16 h, 0°C) [Kato 1980b]; 5.5-7.5 (stable, 1 h, 30°C) [Kato 1980b]
Thermal stability in Xanthomonas citri: 30 °C (no loss of activity after 15 min, pH 6) [Kato 1980b]; 50 °C (completely inactivated within 15 min, pH 6) [Kato 1980b]
Crystal structure in Xanthomonas citri: 0.0015 ml of concentrated AEH is mixed with an equal volume of 12-15% polyethylene glycol 8000 in 100 mM cacodylate, pH 6.5, and equilibrated against 0.5 ml of this precipitant solution, crystals diffract to 1.9A [Barends 2003b]
Cloning in Xanthomonas citri: expression in Escherichia coli [Barends 2003b]; gene aehX, expression in Escherichia coli [Kurochkina 2013]
Purification in Xanthomonas citri: recombinant AEH [Barends 2003b]
Application in Xanthomonas citri: synthesis (the enzyme catalyzes amino-beta-lactam synthesis, conditions and substrates, overview) [Kurochkina 2013]
Names used in Xanthomonas citri: AEH [Barends 2003b, Kurochkina 2013]; alpha-amino acid ester hydrolase [Kurochkina 2013]

Protein in Acidovorax avenae: Q6YBS3 [Zarubina 2013]; gene aehR [Kurochkina 2013]; studied in [Ye 2012, Sklyarenko 2014]
Natural substrates and products in Acidovorax avenae: alpha-amino acid ester hydrolase catalyzes the synthesis of beta-lactam antibiotics, e.g. cefadroxil, cefprozil and cefatrizine, containing an alpha-amino group with decreased activity toward antibiotics with a para-hydroxyl group [Ye 2012]
Substrates and products in Acidovorax avenae: 4-hydroxy-D-phenylglycine methyl ester + H2O -> 4-hydroxy-D-phenylglycine + methanol [Zarubina 2013]; amoxicillin + H2O -> D-4-hydroxyphenylglycine amide + 6-aminopenicillanic acid [Zarubina 2013]; ampicillin + H2O -> (R)-2-phenylglycine + 6-aminopenicillanic acid [Zarubina 2013]; cephalexin + H2O -> D-phenylglycine + 7-aminodesacetoxycephalosporanic acid [Zarubina 2013, Kurochkina 2013]; D-phenylglycine methyl ester + H2O -> D-phenylglycine + methanol [Zarubina 2013]; modeling of enzyme complexes with various substrates to determine substrate specificity [Zarubina 2013]; D-4-hydroxyphenylglycine methyl ester + H2O -> D-4-hydroxyphenylglycine + methanol [Ye 2012]; synthesis of artificial cephalosporins by acylating the 7-amino group of cephalosporin nuclei with different alpha-amino acid esters, e.g. synthesis of cefprozil, cefatrizine, and cefadroxil from D-4-hydroxyphenylglycine methyl ester or D-oxyphenylglycine methyl ester and 7-amino-3-propenylcephalosporanic acid, 7-amino-3-[(1H-1,2,3-triazol-4-ylthio)methyl]-cephalosporanic acid, or 7-amino-3-desacetoxy cephalosporanic acid, substrate specificity of wild-type and mutant enzymes, overview [Ye 2012]; the enzyme possesses high specificity to esters containing an amino group as a substituent on the Calpha atom of the acid, and it is capable to catalyze N-acylation of 7-aminocephem and 6-aminopenam by these esters with the formation of an amide bond. Synthesis of amino-beta-lactam antibiotic cephalexin from the key intermediate 7-aminodesacetoxycephalosporanic acid and the acylating agent of D-phenylglycine methyl ester by the recombinant enzyme in cell-free extract produced in Escherichia coli VKPM B-11246 is more efficient in comparison with the wild-type enzyme in cell-free extract prepared from mutant strain Xanthomonas rubrilineans VKPM B-9915 [Sklyarenko 2014]
Activators (+) in Acidovorax avenae: ethylene glycol (addition of ethylene glycol at 33 vol% to the reaction medium for cephalexin synthesis improves the yield from 70% to 95%) [Sklyarenko 2014]
KM in Acidovorax avenae: 63 mM for D-4-hydroxyphenylglycine methyl ester (mutant V1318S, pH 6.2, 30°C) [Ye 2012]; 64 mM for D-4-hydroxyphenylglycine methyl ester (mutant R87I, pH 6.2, 30°C) [Ye 2012]; 82 mM for D-4-hydroxyphenylglycine methyl ester (wild-type enzyme, pH 6.2, 30°C) [Ye 2012]; 292 mM for D-4-hydroxyphenylglycine methyl ester (mutant V175A, pH 6.2, 30°C) [Ye 2012]
kcat in Acidovorax avenae: 147 s-1 for D-4-hydroxyphenylglycine methyl ester (wild-type enzyme, pH 6.2, 30°C) [Ye 2012]; 262 s-1 for D-4-hydroxyphenylglycine methyl ester (mutant R87I, pH 6.2, 30°C) [Ye 2012]; 605 s-1 for D-4-hydroxyphenylglycine methyl ester (mutant V1318S, pH 6.2, 30°C) [Ye 2012]; 613 s-1 for D-4-hydroxyphenylglycine methyl ester (mutant V175A, pH 6.2, 30°C) [Ye 2012]
kcat/KM in Acidovorax avenae: 0.0018 mM-1 s-1 for D-4-hydroxyphenylglycine methyl ester (wild-type enzyme, pH 6.2, 30°C) [Ye 2012]; 0.0021 mM-1 s-1 for D-4-hydroxyphenylglycine methyl ester (mutant V175A, pH 6.2, 30°C) [Ye 2012]; 0.0041 mM-1 s-1 for D-4-hydroxyphenylglycine methyl ester (mutant R87I, pH 6.2, 30°C) [Ye 2012]; 0.0096 mM-1 s-1 for D-4-hydroxyphenylglycine methyl ester (mutant V1318S, pH 6.2, 30°C) [Ye 2012]
Function in Acidovorax avenae: key amino acid residues in the active site are the catalytic triad residues Ser175, His341 and Asp308, residues of the oxyanion hole are Tyr83 and Tyr176, and of the carboxylate cluster are carboxylate groups of Asp209, Glu310 and Asp311. The optimal configuration of residues in the active site occurs with a negative net charge -1 in the carboxylate cluster. Molecular dynamics simulations, docking, and three-dimensional structure homology modeling using the structure of the Xanthomonas campestris enzyme, PDB ID 1MPX, overview [Zarubina 2013]; evolution (two major groups of alpha-amino acid ester hydrolases contain enzymes with a similar active center structure, which determines their unique specificity to esters containing an amino group in the alpha position to the carbonyl. The first group comprises microbial alpha-amino acid ester hydrolases of the beta-lactam acylase type. Technical biocatalysts based on this group of enzymes are used for the production of semisynthetic amino-beta-lactam antibiotics. The second alpha-amino acid ester hydrolases group includes eukaryotic valacyclovirases, which activate in vivo a number of antiviral and anticancer prodrugs. The enzyme from Xanthomonas rubrilineans belongs to the first group) [Kurochkina 2013]; the catalytic triad is formed by residues Serl75, Asp308, and His341, the oxyanion hole by residues Tyr83 and Tyr176, and the carboxylate cluster by residues Asp209, Glu310, and Asp311 [Kurochkina 2013]; the catalytic triad is formed by residues S174, D307, and H340, and the conserved residue Y82 participates in stabilization of the oxyanion hole [Ye 2012]; evolution (the enzyme belongs to the class of hydrolases with alpha/beta-type folding) [Sklyarenko 2014]
Variants in Acidovorax avenae: based on the crystal structure of the AEH and cefprozil complex, 13 residues not directly involved in substrate recognition are mutated individually, mutant screening for activity using cefprozil as a model product, overview [Ye 2012]; R87I (site-directed saturation mutagenesis) [Ye 2012]; V131S (site-directed saturation mutagenesis) [Ye 2012]; V131S (site-directed saturation mutagenesis, the mutant shows the highest initial rates of synthesis toward three p-hydroxyl cephalosporins with 23%, 17% and 64% increases in maximum product accumulation of cefadroxil, cefprozil and cefatrizine, respectively) [Ye 2012]; Y175A (site-directed saturation mutagenesis) [Ye 2012]; synthesis of amino-betalactam antibiotic cephalexin by the recombinant enzyme produced in Escherichia coli VKPM B-11246 is more efficient in comparison with the wild-type enzyme prepared from mutant strain Xanthomonas rubrilineans VKPM B-9915. Addition of ethylene glycol at 33 vol% to the reaction medium for cephalexin synthesis improves the yield from 70% to 95% [Sklyarenko 2014]
Subunits in Acidovorax avenae: homotetramer (4 * 70000-72000) [Kurochkina 2013]
pH optimum in Acidovorax avenae: 6.5 (cephalexin hydrolysis) [Kurochkina 2013]; 6.2 (assay at) [Ye 2012]; 6-6.25 (assay at) [Sklyarenko 2014]
Temperature optimum in Acidovorax avenae: 35-45 °C [Kurochkina 2013]; 30 °C (assay at) [Ye 2012]; 40 °C (assay at) [Sklyarenko 2014]
pI in Acidovorax avenae: 6.8 [Kurochkina 2013]
Cloning in Acidovorax avenae: gene aehR, expression in Escherichia coli [Kurochkina 2013]; overexpression of wild-type and mutant enzymes in Escherichia coli [Ye 2012]; recombinant expression in Escherichia coli strain VKPM B-11246 [Sklyarenko 2014]
Application in Acidovorax avenae: synthesis (the enzyme is a promising biocatalyst for the production of semi-synthetic beta-lactam antibiotics, penicillins and cephalosporins) [Zarubina 2013]; synthesis (the enzyme catalyzes amino-beta-lactam synthesis, conditions and substrates, overview) [Kurochkina 2013]
Names used in Acidovorax avenae: AEH [Zarubina 2013, Kurochkina 2013, Ye 2012, Sklyarenko 2014]; alpha-amino acid ester hydrolase [Zarubina 2013, Kurochkina 2013, Ye 2012, Sklyarenko 2014]

Protein in Bacillus mycoides: studied in [Sugihara 2001]
Natural substrates and products in Bacillus mycoides: an alpha-aminoacid ester + H2O <=> an alpha-amino acid + an alcohol [Sugihara 2001]
Substrates and products in Bacillus mycoides: acetyl-D-phenyl methyl ester + L-leucine amide -> acetyl-D-phenyl-L-leucine + methanol [Sugihara 2001]; acetyl-D-phenyl methyl ester + L-phenylalanine amide -> acetyl-D-phenyl-L-phenylalanine + methanol [Sugihara 2001]; acetyl-D-phenylalanine methyl ester + H2O <=> acetyl-D-phenylalanine + methanol [Sugihara 2001]; acetyl-L-phenylalanine methyl ester + H2O <=> acetyl-L-phenylalanine + methanol [Sugihara 2001]; an alpha-aminoacid ester + H2O -> an alpha-amino acid + an alcohol [Sugihara 2001]; D-aspartate dimethyl ester + H2O <=> D-aspartate + methanol [Sugihara 2001]; D-methionine methyl ester + H2O <=> D-methionine + methanol [Sugihara 2001]; D-phenylalanine amide + H2O -> D-phenylalanine + NH3 [Sugihara 2001]; D-phenylalanine methyl ester + H2O <=> D-phenylalanine + methanol [Sugihara 2001]; D-tryptophan methyl ester + H2O <=> D-tryptophan + methanol [Sugihara 2001]; D-tyrosine methyl ester + H2O <=> D-tyrosine + methanol [Sugihara 2001]; L-aspartate dimethyl ester + H2O -> L-aspartate + methanol [Sugihara 2001]; L-methionine methyl ester + H2O <=> L-methionine + methanol [Sugihara 2001]; L-phenylalanine methyl ester + H2O <=> L-phenylalanine + methanol [Sugihara 2001]; L-tryptophan methyl ester + H2O <=> L-tryptophan + methanol [Sugihara 2001]; L-tyrosine methyl ester + H2O <=> L-tyrosine + methanol [Sugihara 2001]; methyl acetate -> acetate + methanol (1.1% of activity with D-phenylalanine methylester) [Sugihara 2001]; methyl butyrate -> butyrate + methanol (3.6% of activity with D-phenylalanine methylester) [Sugihara 2001]; methyl caproate -> caproate + methanol (2% of activity with D-phenylalanine methylester) [Sugihara 2001]; methyl caprylate -> caprylate + methanol (1.1% of activity with D-phenylalanine methylester) [Sugihara 2001]; methyl propionate -> propionate + methanol (2.7% of activity with D-phenylalanine methylester) [Sugihara 2001]
Inhibitors (-) in Bacillus mycoides: phenylmethanesulfonyl fluoride (1 mM, 99% inhibition) [Sugihara 2001]
kcat in Bacillus mycoides: 6160 s-1 for phenylalanine methylester (25°C, pH 7.0) [Sugihara 2001]
Specific activity in Bacillus mycoides: 2160 µmol/min/mg [Sugihara 2001]
Subunits in Bacillus mycoides: tetramer (4 * 39000, SDS-PAGE) [Sugihara 2001]
Molecular weight in Bacillus mycoides: 39000 Da (4 * 39000, SDS-PAGE) [Sugihara 2001]; 160000 Da (gel filtration) [Sugihara 2001]
pH optimum in Bacillus mycoides: 7.6 (hydrolysis of phenylalanine methylester) [Sugihara 2001]
pH range in Bacillus mycoides: 4-11 (approx. 10% of maximal activity at pH 4.0 and pH 10.0, respectively) [Sugihara 2001]
Temperature optimum in Bacillus mycoides: 47 °C [Sugihara 2001]
Temperature range in Bacillus mycoides: 10-65 °C (40% of maximal activity at 10°C, approx. 5% of maximal activity at 65°C) [Sugihara 2001]
pI in Bacillus mycoides: 7 (isoelectric focusing) [Sugihara 2001]
Purification in Bacillus mycoides: ammonium sulfate, DEAE-Toyopearl, electrofocusing, Disc electrophoresis [Sugihara 2001]

Protein in Pseudomonas melanogenum: studied in [Kato 1980a]; a beta-lactamase deficient mutant strain [Kurochkina 2013]
Substrates and products in Pseudomonas melanogenum: ampicillin + H2O -> (R)-2-phenylglycine + 6-aminopenicillanic acid (the enzyme catalyzes ampicillin synthesis and hydrolysis) [Kurochkina 2013]; cefaloglycin + H2O -> ? (hydrolysis) [Kurochkina 2013]; cefradine + H2O -> ? (hydrolysis) [Kurochkina 2013]; cephalexin + H2O -> D-phenylglycine + 7-aminodesacetoxycephalosporanic acid (the enzyme catalyzes cephalexin synthesis and hydrolysis) [Kurochkina 2013]; the enzyme catalyzes the synthesis of amoxicillin, ampicillin, cephalexin, cefaloglycin, and cefadroxil [Kurochkina 2013]; the enzyme catalyzes the synthesis of beta-lactam cephalosporin chimeras (6R,7R)-7-(glycylamino)-3-methyl-8-oxo-5-thia-1-azabicyclo[4.2.0]oct-2-ene-2-carboxylic acid, (6R,7R)-7-(D-alanylamino)-3-methyl-8-oxo-5-thia-1-azabicyclo[4.2.0]oct-2-ene-2-carboxylic acid, (6R,7R)-7-(D-leucylamino)-3-methyl-8-oxo-5-thia-1-azabicyclo[4.2.0]oct-2-ene-2-carboxylic acid, (6R,7S)-7-[[(2R)-2-amino-2-phenylacetyl]amino]-8-oxo-1-azabicyclo[4.2.0]oct-2-ene-2-carboxylic acid, and (6R,7S)-7-[[(2R)-2-amino-2-(4-hydroxyphenyl)acetyl]amino]-8-oxo-1-azabicyclo[4.2.0]oct-2-ene-2-carboxylic acid, and of amicillin, amoxicillin, cephalexin, cefadroxil cefaloglycin, cefaclor, cefatrizine, cefprozil, cefamandole, procefoperazone, overview [Kurochkina 2013]; the enzyme synthesizes artificial cephalosporins cephalexin and cefadroxil by acylating the 7-amino group of cephalosporin nuclei with different alpha-amino acid esters [Kurochkina 2013]
KM in Pseudomonas melanogenum: 0.00161 mM for cephalexin (pH 6.0, 37°C) [Kurochkina 2013]; 0.00179 mM for cefradine (pH 6.0, 37°C) [Kurochkina 2013]; 0.00196 mM for cefaloglycin (pH 6.0, 37°C) [Kurochkina 2013]; 0.00434 mM for ampicillin (pH 6.0, 37°C) [Kurochkina 2013]
Function in Pseudomonas melanogenum: evolution (two major groups of alpha-amino acid ester hydrolases contain enzymes with a similar active center structure, which determines their unique specificity to esters containing an amino group in the alpha position to the carbonyl. The first group comprises microbial alpha-amino acid ester hydrolases of the beta-lactam acylase type. Technical biocatalysts based on this group of enzymes are used for the production of semisynthetic amino-beta-lactam antibiotics. The second alpha-amino acid ester hydrolases group includes eukaryotic valacyclovirases, which activate in vivo a number of antiviral and anticancer prodrugs. The enzyme from Pseudomonas melanogenum belongs to the first group) [Kurochkina 2013]; the enzyme from strain IFO 12020 contains two active site His residues per subunit [Kurochkina 2013]
Subunits in Pseudomonas melanogenum: homodimer (2 * 72000) [Kurochkina 2013]
Molecular weight in Pseudomonas melanogenum: 72000 Da (2 * 72000) [Kurochkina 2013]; 146000 Da [Kurochkina 2013]
pH optimum in Pseudomonas melanogenum: 5.5-6 (strain KY3987, ampicillin synthesis) [Kurochkina 2013]; 6 (ampicillin synthesis and hydrolysis) [Kurochkina 2013]; 6.5 (assay at) [Kurochkina 2013]; 6.5 (strain KY3987, synthesis of amoxicillin, ampicillin, cephalexin, cefaloglycin, and cefadroxil) [Kurochkina 2013]; 6.5 (strain KY8540, synthesis of amoxicillin, ampicillin, cephalexin, cefaloglycin, and cefadroxil) [Kurochkina 2013]
Temperature optimum in Pseudomonas melanogenum: 30 °C (assay at) [Kurochkina 2013]; 35-45 °C [Kurochkina 2013]
pI in Pseudomonas melanogenum: 7.2 [Kurochkina 2013]
Application in Pseudomonas melanogenum: synthesis (the enzyme catalyzes amino-beta-lactam synthesis, conditions and substrates, overview) [Kurochkina 2013]
Names used in Pseudomonas melanogenum: AEH [Kurochkina 2013]; alpha-amino acid ester hydrolase [Kurochkina 2013]

Protein in Rattus norvegicus: studied in [Kleine 1973, Kurochkina 2013]
Natural substrates and products in Rattus norvegicus: substrate specificity of the enzyme, which hydrolyzes valacyclovir and some other aciclovir esters with an alpha-amino group in the acyl radical [Kurochkina 2013]; valacyclovir + H2O -> ? (stereospecific reaction) [Kurochkina 2013]
Substrates and products in Rattus norvegicus: L-leucine ethyl ester + H2O -> L-leucine + ethanol [Kleine 1973]; L-phenylalanine ethyl ester + H2O -> L-phenylalanine + ethanol [Kleine 1973]; L-tyrosine ethyl ester + H2O -> L-tyrosine + ethanol [Kleine 1973]; L-tyrosine propyl ester + H2O -> L-tyrosine + propanol [Kleine 1973]; p-hydroxyphenylpropionic acid ethyl ester + H2O -> p-hydroxyphenylpropionic acid + ethanol [Kleine 1973]
Metals and ions in Rattus norvegicus: HgCl2 (activates) [Kleine 1973]
KM in Rattus norvegicus: 0.00006 mM for valacyclovir (pH 7.5, 25°C, recombinant enzyme) [Kurochkina 2013]
Function in Rattus norvegicus: evolution (two major groups of alpha-amino acid ester hydrolases contain enzymes with a similar active center structure, which determines their unique specificity to esters containing an amino group in the alpha position to the carbonyl. The first group comprises microbial alpha-amino acid ester hydrolases of the beta-lactam acylase type. Technical biocatalysts based on this group of enzymes are used for the production of semisynthetic amino-beta-lactam antibiotics. The second alpha-amino acid ester hydrolases group includes eukaryotic valacyclovirases, which activate in vivo a number of antiviral and anticancer prodrugs. The rat enzyme belongs to the second group) [Kurochkina 2013]; the enzyme active center contains a large open groove for the leaving alcohol group of the substrate, the nucleoside-containing group in the hydrolysis of valacyclovir and its analogues [Kurochkina 2013]
Localisation in Rattus norvegicus: microsome [Kleine 1973]
Source tissue in Rattus norvegicus: kidney [Kleine 1973]; liver [Kurochkina 2013]
Subunits in Rattus norvegicus: monomer or dimer (x * 29000) [Kurochkina 2013]
Molecular weight in Rattus norvegicus: 29000 Da (x * 29000) [Kurochkina 2013]
pH optimum in Rattus norvegicus: 7.5 (valacyclovir hydrolysis in vitro) [Kurochkina 2013]
Temperature optimum in Rattus norvegicus: 45 °C [Kleine 1973]; 25-37 °C (broad optimum) [Kurochkina 2013]
pI in Rattus norvegicus: 9.4 [Kurochkina 2013]
Purification in Rattus norvegicus: from liver [Kurochkina 2013]
Names used in Rattus norvegicus: AEH [Kurochkina 2013]; alpha-amino acid ester hydrolase [Kurochkina 2013]; VACVase [Kurochkina 2013]; valacyclovirase [Kurochkina 2013]

Protein in Xanthomonas campestris: pv. campestris, gene gaa [Kurochkina 2013]
Substrates and products in Xanthomonas campestris: ampicillin + H2O -> (R)-2-phenylglycine + 6-aminopenicillanic acid [Kurochkina 2013]; cephalexin + H2O -> D-phenylglycine + 7-aminodesacetoxycephalosporanic acid [Kurochkina 2013]; D-phenylglycine methyl ester + H2O -> D-phenylglycine + methanol [Kurochkina 2013]; the enzyme synthesizes artificial cephalosporins cephalexin and cefadroxil by acylating the 7-amino group of cephalosporin nuclei with different alpha-amino acid esters. No activity with benzylpenicillin [Kurochkina 2013]
KM in Xanthomonas campestris: 0.0011 mM for ampicillin (pH 7.0, 25°C, recombinant enzyme) [Kurochkina 2013]; 0.0022 mM for cephalexin (pH 7.0, 25°C, recombinant enzyme) [Kurochkina 2013]; 0.0037 mM for D-phenylglycine methyl ester (pH 7.0, 25°C, recombinant enzyme) [Kurochkina 2013]
kcat in Xanthomonas campestris: 72.5 s-1 for ampicillin (pH 7.0, 25°C, recombinant enzyme) [Kurochkina 2013]; 200 s-1 for cephalexin (pH 7.0, 25°C, recombinant enzyme) [Kurochkina 2013]; 982 s-1 for D-phenylglycine methyl ester (pH 7.0, 25°C, recombinant enzyme) [Kurochkina 2013]
kcat/KM in Xanthomonas campestris: 64.5 mM-1 s-1 for ampicillin (pH 7.0, 25°C, recombinant enzyme) [Kurochkina 2013]; 95 mM-1 s-1 for cephalexin (pH 7.0, 25°C, recombinant enzyme) [Kurochkina 2013]; 265 mM-1 s-1 for D-phenylglycine methyl ester (pH 7.0, 25°C, recombinant enzyme) [Kurochkina 2013]
Function in Xanthomonas campestris: evolution (two major groups of alpha-amino acid ester hydrolases contain enzymes with a similar active center structure, which determines their unique specificity to esters containing an amino group in the alpha position to the carbonyl. The first group comprises microbial alpha-amino acid ester hydrolases of the beta-lactam acylase type. Technical biocatalysts based on this group of enzymes are used for the production of semisynthetic amino-beta-lactam antibiotics. The second alpha-amino acid ester hydrolases group includes eukaryotic valacyclovirases, which activate in vivo a number of antiviral and anticancer prodrugs. The enzyme from Xanthomonas citri belongs to the first group) [Kurochkina 2013]; the catalytic triad is formed by residues Serl74, Asp307, and His340, the oxyanion hole by residues Tyr82 and Tyr175, and the carboxylate cluster by residues Asp208, Glu309, and Asp310. The carboxylate cluster is responsible for the recognition of the substrate alpha-amino group and for binding it by electrostatic interaction, this region affects not only the sub strate specificity of the enzyme but also its activity [Kurochkina 2013]
Variants in Xanthomonas campestris: Xanthomonas citri strain K24, a beta-lactamase deficient IFO 3835 mutant strain is active at pH 6.0-7.0 in cephalexin synthesis in 5% vol 2-butanol [Kurochkina 2013]
Subunits in Xanthomonas campestris: homotetramer (4 * 68000) [Kurochkina 2013]
Molecular weight in Xanthomonas campestris: 68000 Da (4 * 68000) [Kurochkina 2013]
pH optimum in Xanthomonas campestris: 6.8 (ampicillin hydrolysis) [Kurochkina 2013]
Temperature optimum in Xanthomonas campestris: 35-45 °C [Kurochkina 2013]
pI in Xanthomonas campestris: 7.8 [Kurochkina 2013]
Cloning in Xanthomonas campestris: gene gaa, expression in Escherichia coli [Kurochkina 2013]
Application in Xanthomonas campestris: synthesis (the enzyme catalyzes amino-beta-lactam synthesis, conditions and substrates, overview) [Kurochkina 2013]
Names used in Xanthomonas campestris: AEH [Kurochkina 2013]; alpha-amino acid ester hydrolase [Kurochkina 2013]

References:
[Kato 1980a] Kato, K.; Kawahara, K.; Takahashi, T.; Kakinuma, A. Purification of alpha-amino acid ester hydrolase from Xanthomonas citri (1980), Agric. Biol. Chem., 44, 1069-1074.
[Kato 1980b] Kato, K.; Kawahara, K.; Takahashi, T.; Kakinuma, A. Substrate specificity of alpha-amino acid hydrolase from Xanthomonas citri (1980), Agric. Biol. Chem., 44, 1075-1081.
[Kato 1980c] Kato, K. Kinetics of acyl transfer by alpha-amino acid ester hydrolase from Xanthomonas citri (1980), Agric. Biol. Chem., 44, 1083-1088.
[Kleine 1973] Kleine, R.; Meisel, P. Occurrence and some properties of a mercuri-activatable amino acid esterase from rat kidney microsomes (1973), FEBS Lett., 37, 120-123.
[Sugihara 2001] Sugihara, A.; Shimada, Y.; Sugihara, S.; Nagao, T.; Watanabe, Y.; Tominaga, Y. A novel alpha-amino-acid esterase from Bacillus mycoides capable of forming peptides of DD- and DL-configurations (2001), J. Biochem., 130, 119-126.
[Barends 2003b] Barends, T.R.; Polderman-Tijmes, J.J.; Jekel, P.A.; Hensgens, C.M.; de Vries, E.J.; Janssen, D.B.; Dijkstra, B.W. The sequence and crystal structure of the alpha-amino acid ester hydrolase from Xanthomonas citri define a new family of beta-lactam antibiotic acylases (2003), J. Biol. Chem., 278, 23076-23084.
[Zarubina 2013] Zarubina, S.A.; Uporov, I.V.; Fedorchuk, E.A.; Fedorchuk, V.V.; Sklyarenko, A.V.; Yarotsky, S.V.; Tishkov, V.I. 3D Structure modeling of alpha-amino acid ester hydrolase from Xanthomonas rubrilineans (2013), Acta Naturae, 5(4), 62-70.
[Kurochkina 2013] Kurochkina, V.; Sklyarenko, A.; Berezina, O.; Yarotskii, S. alpha-Amino acid ester hydrolases: properties and applications (2013), Appl. Biochem. Microbiol., 49, 672-694.
[Ye 2012] Ye, L.J.; Wang, L.; Pan, Y.; Cao, Y. Changing the specificity of alpha-amino acid ester hydrolase toward para-hydroxyl cephalosporins synthesis by site-directed saturation mutagenesis (2012), Biotechnol. Lett., 34, 1719-1724.
[Sklyarenko 2014] Sklyarenko, A.; Berezina, O.; Satarova, D.; Fedorchuk, V.; Fedorchuk, E.; Savin, S.; Yarotsky, S.; Tishkov, V. Recombinant alpha-amino ester acid hydrolase from Xanthomonas rubrilineans VKPM B-9915 is a highly efficient biocatalyst of cephalexin synthesis (2014), Moscow Univ. Chem. Bull., 69, 62-67.